Hypoxia-Inducible Factors Signaling in Osteogenesis and Skeletal Repair
Hypoxia-Inducible Factors Signaling in Osteogenesis and Skeletal Repair. Qiuyue Qin, et al. Int J Mol Sci. 2022 Oct;23(19):11201. PMC9569554, F5

Wnt Signaling Pathway. (A) Bone angiogenesis. HIF-1 up-regulates Wnt7a/7b in oligodendrocyte precursor cells, and Wnt/β-catenin signaling regulates VEGF transcription and promotes vessel growth. (B) Endochondral bone formation. HIF-1 activates Wnt to increase the expression levels of c-Myc to promote the osteoblast proliferation. Sclerostin inhibits Wnt signaling. HIF-1 increases expression of the BMP antagonists and decreases Smad-1/5/8 phosphorylation to decrease sclerostin transcript in osteoblasts and osteocytes. β-catenin promotes the differentiation of MSCs into mature osteoblasts and inhibits the differentiation into adipogenic and chondrogenic lineages. HIF-1 is also found to inhibit Wnt signaling. (C) Skeletal repair. The interaction between the Wnt pathway and TNFα mediates inflammatory process and regulates the balance between skeletal bone formation and resorption. (D) Skeletal repair. Wnt pathways regulate the progranulin that promotes the differentiation of MSCs into chondrocytes as well as endochondral ossification. BMP2 increases the expression of LRP5 and stabilizes β-catenin promoting osteogenic differentiation.

Candidate Homo sapiens genes, from OCR of the figure and alias matching: LRP6, LRP5, CTNNB1, MSC, TNF, BMP2, SMAD5, SMAD1
